N-acetyl-alpha-neuraminosyl-(2->3)-beta-D-galactosyl-(1<->1')-ceramide (cpd41118) in ModelSEED biochemistry

formula C21H33N2O16R2, charge -1; SMILES *C(=O)N[C@@H](CO[C@@H]1O[C@H](CO)[C@H](O)[C@H](O[C@]2(C(=O)[O-])C[C@H](O)[C@@H](NC(C)=O)[C@H]([C@H](O)[C@H](O)CO)O2)[C@H]1O)[C@@H](*)O

Synonyms: GM4Cer(1-); N-acetyl-alpha-neuraminosyl-(2->3)-beta-D-galactosyl-(1<->1')-Cer(1-); N-acetyl-alpha-neuraminosyl-(2->3)-beta-D-galactosyl-ceramide(1-); alpha-NeuAc-(2->3)-beta-D-Gal-(1<->1')-Cer(1-)

ChEBI 82643

Formed in:
- CMP-N-acetylneuraminate + beta-D-Gal-(1<->1')-Cer <=> CMP + H+ + N-acetyl-alpha-neuraminosyl-(2->3)-beta-D-galactosyl-(1<->1')-ceramide (rxn51440)
Consumed in:
- CMP-N-acetylneuraminate + N-acetyl-alpha-neuraminosyl-(2->3)-beta-D-galactosyl-(1<->1')-ceramide <=> CMP + H+ + N-acetyl-alpha-neuraminosyl-(2->8)-N-acetyl-alpha-neuraminosyl-(2->3)-beta-D-galactosyl-(1<->1')-ceramide (rxn52719)